MNXR99287: Beta oxidation of long chain fatty acid

Reaction: NADH (MNXM10) + acetyl-CoA (MNXM1104266) + C12:2 fatty acyl-coa, derived from C18:3 (MNXM163331) + H2O2 (MNXM732620) = C14:2 fatty acyl-coa, derived from C18:3 (MNXM162936) + CoA (MNXM727276) + O2 (MNXM735438) + NAD(+) (MNXM8) + H2O (WATER)
Not balanced or not checked.
Compounds:
- NADH (MNXM10; chebi:57945), C21H27N7O14P2, charge -2, SMILES NC(=O)C1=CN([C@@H]2O[C@H](COP(=O)([O-])OP(=O)([O-])OC[C@H]3O[C@@H](N4C=NC5=C4N=CN=C5N)[C@H](O)[C@@H]3O)[C@@H](O)[C@H]2O)C=CC1
- acetyl-CoA (MNXM1104266; chebi:57288), C23H34N7O17P3S, charge -4, SMILES CC(=O)SCCNC(=O)CCNC(=O)[C@H](O)C(C)(C)COP(=O)([O-])OP(=O)([O-])OC[C@H]1O[C@@H](N2C=NC3=C2N=CN=C3N)[C@H](O)[C@@H]1OP(=O)([O-])[O-]
- C12:2 fatty acyl-coa, derived from C18:3 (MNXM163331; biggM:c122_3Z_6Zcoa)
- H2O2 (MNXM732620; chebi:16240), H2O2, charge 0, SMILES [H]OO[H]
- C14:2 fatty acyl-coa, derived from C18:3 (MNXM162936; biggM:c142_5Z_8Zcoa)
- CoA (MNXM727276; chebi:57287), C21H32N7O16P3S, charge -4, SMILES CC(C)(COP(=O)([O-])OP(=O)([O-])OC[C@H]1O[C@@H](N2C=NC3=C2N=CN=C3N)[C@H](O)[C@@H]1OP(=O)([O-])[O-])[C@@H](O)C(=O)NCCC(=O)NCCS
- O2 (MNXM735438; chebi:15379), O2, charge 0, SMILES O=O
- NAD(+) (MNXM8; chebi:57540), C21H26N7O14P2, charge -1, SMILES NC(=O)C1=CC=C[N+]([C@@H]2O[C@H](COP(=O)([O-])OP(=O)([O-])OC[C@H]3O[C@@H](N4C=NC5=C4N=CN=C5N)[C@H](O)[C@@H]3O)[C@@H](O)[C@H]2O)=C1
- H2O (WATER; mnx:WATER), H2O, charge 0, SMILES [H]O[H]

The same reaction in each source database:
- BiGG FAOXC142_5Z_8Zx (Beta oxidation of long chain fatty acid): Acetyl-CoA + Hydrogen peroxide + H+ + Nicotinamide adenine dinucleotide - reduced + C12:2 fatty acyl-coa, derived from C18:3 = Coenzyme A + H2O H2O + Nicotinamide adenine dinucleotide + O2 O2 + C14:2 fatty acyl-coa, derived from C18:3
